UDP-3-acetamido-2-(seryl)amino-2,3-dideoxy-alpha-D-glucuronate (cpd46390) in ModelSEED biochemistry

formula C20H29N5O19P2, charge -2, mass 705.419; SMILES CC(=O)N[C@H]1[C@H](O)[C@@H](C(=O)[O-])O[C@H](OP(=O)([O-])OP(=O)([O-])OC[C@H]2O[C@@H](n3ccc(=O)[nH]c3=O)[C@H](O)[C@@H]2O)[C@@H]1NC(=O)[C@@H]([NH3+])CO; InChIKey HKOIEFOFEDJAMH-KBJSBIHBSA-L

Synonyms: UDP-3-acetamido-2-(seryl)amino-2,3-dideoxy-alpha-D-glucuronic acid; UDP-Glc(2NSer)(3NAc)A

MetaCyc CPD-24132

Formed in:
- L-Serine + UDP-3-acetamido-2-amino-2,3-dideoxy-alpha-D-glucuronate <=> H2O + UDP-3-acetamido-2-(seryl)amino-2,3-dideoxy-alpha-D-glucuronate (rxn60618)
Consumed in:
- H2O + ATP + L-Glutamine + UDP-3-acetamido-2-(seryl)amino-2,3-dideoxy-alpha-D-glucuronate => ADP + Phosphate + L-Glutamate + H+ + UDP-3-acetamido-2,3-dideoxy-2-(seryl)amino-alpha-D-glucuronamide (rxn60466)